Relations of Homo sapiens GATA6-AS1 in Comparative Toxicogenomics Database, through Pathway Commons

GATA6-AS1 is affected by 17beta-estradiol [PMID 31614463]; N-Nitrosopyrrolidine [PMID 32234424]; cyclosporin A [PMID 27989131]; valproic acid [PMID 25979313].